MNXR170676: reaction in the MetaNetX namespace

Reaction: 3-O-[N-acetyl-beta-D-glucosaminyl-(1->2)-alpha-D-mannosyl]-L-threonyl-[protein] (MNXM1090896) + UDP-N-acetyl-alpha-D-glucosamine (MNXM1104529) = O(3)-{N-acetyl-beta-D-glucosaminyl-(1->2)-[N-acetyl-beta-D-glucosaminyl-(1->6)]-alpha-D-mannosyl}-L-threonyl-[protein] (MNXM1090898) + UDP (MNXM1102128)
Not balanced or not checked.
Compounds:
- 3-O-[N-acetyl-beta-D-glucosaminyl-(1->2)-alpha-D-mannosyl]-L-threonyl-[protein] (MNXM1090896; rheaG:14439)
- UDP-N-acetyl-alpha-D-glucosamine (MNXM1104529; chebi:57705), C17H25N3O17P2, charge -2, SMILES CC(=O)N[C@H]1[C@@H](OP(=O)([O-])OP(=O)([O-])OC[C@H]2O[C@@H](N3C=CC(=O)NC3=O)[C@H](O)[C@@H]2O)O[C@H](CO)[C@@H](O)[C@@H]1O
- O(3)-{N-acetyl-beta-D-glucosaminyl-(1->2)-[N-acetyl-beta-D-glucosaminyl-(1->6)]-alpha-D-mannosyl}-L-threonyl-[protein] (MNXM1090898; rheaG:14441)
- UDP (MNXM1102128; chebi:58223), C9H11N2O12P2, charge -3, SMILES O=C1C=CN([C@@H]2O[C@H](COP(=O)([O-])OP(=O)([O-])[O-])[C@@H](O)[C@H]2O)C(=O)N1

The same reaction in each source database:
- Rhea 56256: 3-O-[N-acetyl-beta-D-glucosaminyl-(1->2)-alpha-D-mannosyl]-L-threonyl-[protein] + UDP-N-acetyl-alpha-D-glucosamine = O(3)-{N-acetyl-beta-D-glucosaminyl-(1->2)-[N-acetyl-beta-D-glucosaminyl-(1->6)]-alpha-D-mannosyl}-L-threonyl-[protein] + UDP + H(+)
